malate-oxaloacetate shuttle II

Organisms with evidence: Arabidopsis thaliana, Medicago sativa, Spinacia oleracea
Source: PlantCyc 17.0

Identifier: PWY-7048
Pathway class: Malate-oxaloacetate Shuttle
Expected taxonomic range: Viridiplantae
References: PMID 9774405, 8476924, 15032873

Summary:
So far malate-oxaloacetate (MAL-OAA) shuttle has been reported to operate between mitochondria and cytosol (See pathway malate-oxaloacetate shuttle I), as well as between plastid and cytosol (this pathway). This plastidic MAL-OAA shuttle transfers and balances reducing equivalents in the form of malate, between the chloroplast and the cytosol. It removes excess reducing power NADPH from the chloroplast, i.e. NADPH generated by the photosynthetic electron transfer. In this way the electron acceptor NADP+ is regenerated, so that electron transfer and its coupled ATP synthesis can continue. The plastidic MAL-OAA shuttle not only operates in the light, it also operates in the dark, i.e. in chromoplasts and dark-grown chloroplasts. The difference from the light pathway is that in the dark, NADH (as well as ATP) is generated by the glycolic route (glycolysis I), and as such a NADH-MDH is involved in removing NADH (instead of NADPH) from the chloroplast [PMID 15032873]. In the MAL-OAA shuttle, malate can be regarded as an indirect hydrogen carrier.

Steps:
1. oxaloacetate [in] => oxaloacetate [out] (TRANS-RXN-226)
   enzyme: oxaloacetate transporter [Spinacia oleracea], gene not recorded; located in chloroplast membrane
   enzyme: oxaloacetate-malate antiporter [Spinacia oleracea], gene not recorded; located in chloroplast membrane
   follows step 4
2. H+ + NADPH + oxaloacetate <=> (S)-malate + NADP+ (EC 1.1.1.82; MALATE-DEHYDROGENASE-NADP+-RXN)
   enzyme: malate dehydrogenase (NADP) [Megathyrsus maximus], gene not recorded
   enzyme: NADP malate dehydrogenase [Zea mays], encoded by G-61. Note: This enzyme is located in the chloroplasts of mesophyll cells.
   enzyme: malate dehydrogenase (NADP) [Spinacia oleracea], gene not recorded; located in chloroplast
3. (S)-malate [in] => (S)-malate [out] (TRANS-RXN-225)
   enzyme: malate-oxaloacetate antiporter [Spinacia oleracea], gene not recorded; located in chloroplast membrane
   follows step 4
4. (S)-malate + NAD+ <=> oxaloacetate + NADH + H+ (EC 1.1.1.37; MALATE-DEH-RXN)
   enzyme: malate dehydrogenase [Arabidopsis thaliana], encoded by pNAD-MDH (AT3G47520); located in chloroplast; evidence: PMID 9774405. Note: The protein encoded by the Arabidopsis thaliana MDH gene was expressed in E. coli. Crude extracts were shown to have malate dehydrogenase activity. The protein was shown to be found in chloroplasts.
   enzyme: malate dehydrogenase (NAD) [Arabidopsis thaliana], encoded by pNAD-MDH (AT3G47520); located in chloroplast; evidence: PMID 9774405. Note: The protein encoded by the Arabidopsis thaliana MDH gene was expressed in E. coli. Crude extracts were shown to have malate dehydrogenase activity. The protein was shown to be found in chloroplasts.
   enzyme: malate dehydrogenase [Arabidopsis thaliana], encoded by mMDH1 (AT1G53240); located in mitochondrion; evidence: PMID 20876337. Note: mMDH1 is one of two mitochondrial malate dehydrogenases in Arabidopsis thaliana, based on a mutant analysis that shows a 30% reduction in total leaf malate dehydrogenase activity in mmdh1-2 mutants. In addition, an mmdh1-2 mmdh2-1 double mutant has 40% lower levels of leaf malate dehydrogenase activity suggesting that both mMDH1 and mMDH2 are active malate dehydrogenases in Arabidopsis. The larger contribution of mMDH1 to the malate dehydrogenase activity is consistent with it being the major isoform found in mitochondria according to proteomic analyses [PMID 18385124, 11743115]. The activity of this enzyme was additionally demonstrated when reintroduction of 35S:mMDH1 into the double mutant restored whole leaf malate dehydrogenase activity. The exclusive mitochondrial localization of these two MDH family members is further supported by the observation thatmmdh1-2 mmdh2-1 double mutants have no detectable mitochondrial malate dehydrogenase activity. They have several other abnormalities, such as slow growth, reduced mitochondrial oxidation, and reduced net carbon dioxide assimilation. Some aspects of the mmdh1-2 mmdh2-1 double mutant's phenotype indicate that the mMDHs in Arabidopsis may act primarily on OAA to promote malate formation in vivo.
   enzyme: malate dehydrogenase (NAD) [Medicago sativa], encoded by cMDH
   enzyme: malate dehydrogenase [Triticum aestivum], encoded by cyMDH
   enzyme: malate dehydrogenase [Arabidopsis thaliana], encoded by PMDH1 (AT2G22780); located in peroxisome; evidence: PMID 17376163. Note: The cDNA encoding a peroxisomal malate dehydrogenase (PMDH1) was identified and characterized in Arabidopsis thaliana. It could be demonstrated that the enzyme is involved in fatty acid β-oxidation through providing NAD to the enzymatic conversion of fatty acyl CoA to acetyl CoA. The enzyme does not participate directly in the glyoxylate cycle as previously discussed.
   enzyme: malate dehydrogenase [Arabidopsis thaliana], encoded by mMDH2 (AT3G15020); located in mitochondrion; evidence: PMID 20876337. Note: mMDH2 is one of two mitochondrial malate dehydrogenases in Arabidopsis thaliana. Although an mdh2-1 mutant does not have an obviously aberrant phenotype, an mmdh1-2 mmdh2-1 double mutant has lower levels of leaf malate dehydrogenase activity (40% reduction) compared to an mmdh1-2 mutant (30% reduction), suggesting that both mMDH1 and mMDH2 are active malate dehydrogenases in Arabidopsis. The larger contribution of mMDH1 to the malate dehydrogenase activity is consistent with it being the major isoform found in mitochondria according to proteomic analyses [PMID 18385124, 11743115]. The exclusive mitochondrial localization of these two MDH family members is further supported by the observation thatmmdh1-2 mmdh2-1 double mutants have no detectable mitochondrial malate dehydrogenase activity. They have several other abnormalities, such as slow growth, reduced mitochondrial oxidation, and reduced net carbon dioxide assimilation. Some aspects of the mmdh1-2 mmdh2-1 double mutant's phenotype indicate that the mMDHs in Arabidopsis may act primarily on OAA to promote malate formation in vivo.
   enzyme: malate dehydrogenase (NAD) [Spinacia oleracea], gene not recorded
   enzyme: malate dehydrogenase (NAD) [Amaranthus cruentus], gene not recorded
   enzyme: malate dehydrogenase [Arabidopsis thaliana], encoded by PMDH2 (AT5G09660); located in peroxisome; evidence: PMID 17376163. Note: The cDNA encoding a peroxisomal malate dehydrogenase (PMDH2) was identified and characterized in Arabidopsis thaliana. It could be demonstrated that the enzyme is involved in fatty acid β-oxidation through providing NAD to the enzymatic conversion of fatty acyl CoA to acetyl CoA. The enzyme does not participate directly in the glyoxylate cycle as previously discussed.
   follows step 1

Genes (8): G-61, pNAD-MDH, mMDH1, cMDH, cyMDH, PMDH1, mMDH2, PMDH2
